# sulfate/thiosulfate transport system substrate-binding protein
KEGG ortholog K23163
Symbol: sbp

## Pathways
- Sulfur metabolism (map00920)
- ABC transporters (map02010)

## Modules
- Sulfate-sulfur assimilation (M00616)

## Functional classification
- KEGG Orthology (KO) > Brite Hierarchies > Protein families: signaling and cellular processes > Transporters
- Transporters > ABC transporters, prokaryotic type > Mineral and organic ion transporters > Sulfate/thiosulfate transporter

## Genes in model organisms
- Escherichia coli K-12 MG1655: sbp
- Mycobacterium tuberculosis H37Rv: subI
- Pseudomonas aeruginosa PAO1: sbp
- Synechocystis sp. PCC 6803: sbpA

## Cross-references
- COG: COG1613
- TC: 3.A.1.6.1 3.A.1.6.3 3.A.1.6.7

## References
- Jacobson BL et al. Engineered interdomain disulfide in the periplasmic receptor for sulfate transport reduces flexibility. Site-directed mutagenesis and ligand-binding studies. J Biol Chem 266:5220-5 (1991) PMID:2002055
